acrylate degradation II (MetaCyc pathway; reactions matched in BKMS-react)

-  (EC 1.3.1); acrylyl-CoA reductase (NADPH) (EC 1.3.1.84) [Escherichia coli K-12 acuI]; acrylyl-CoA reductase (NADH) (EC 1.3.1.95): propanoyl-CoA + NADP+ = acryloyl-CoA + NADPH + H+
   note: natural substrates
   ids: KEGG R00919; MetaCyc RXN-9087; SABIO-RK 1239; BRENDA BR49115
-  (EC 4.2.1); 3-hydroxypropionyl-CoA dehydratase (EC 4.2.1.116); enoyl-CoA hydratase (EC 4.2.1.17) [Homo sapiens HADHA, ECHS1, EHHADH; Mus musculus Hadha, Echs1, Ehhadh; Escherichia coli K-12 fadB, fadJ, paaF; Arabidopsis thaliana AIM1, ECHIA, At4g16800, MFP2; Bacillus subtilis subsp. subtilis str. 168 fadB]: 3-hydroxypropanoyl-CoA = acryloyl-CoA + H2O
   note: natural substrates
   ids: KEGG R03045; MetaCyc RXN-6383; SABIO-RK 2892; BRENDA BR49125
- acetate-CoA ligase (EC 6.2.1.1) [Homo sapiens ACSS1, ACSS2, ACSS3, DIP2A; Mus musculus Acss1, Acss2, Acss3, Dip2a; Saccharomyces cerevisiae S288C ACS1, ACS2; Escherichia coli K-12 acs; Arabidopsis thaliana ACS, AAE7; Bacillus subtilis subsp. subtilis str. 168 acsA]; propionate-CoA ligase (EC 6.2.1.17) [Homo sapiens ACSS1, ACSS2, ACSM3, ACSS3; Mus musculus Acss1, Acss2, Acsm3, Acss3; Escherichia coli K-12 prpE]; 3-hydroxypropionyl-CoA synthase (EC 6.2.1.36); 3-(methylthio)propionyl-CoA ligase (EC 6.2.1.44): ATP + acrylate + CoA = AMP + diphosphate + acryloyl-CoA
   note: natural substrates
   ids: MetaCyc RXN-21753; SABIO-RK 6874; BRENDA BS139
Gene names in square brackets are Swiss-Prot proteins with that EC number.